ADP-L-glycero-beta-D-manno-heptose biosynthesis in Polaromonas naphthalenivorans (strain CJ2)

Class: Nucleotide-sugar biosynthesis

Sub-pathway: ADP-L-glycero-beta-D-manno-heptose from D-glycero-beta-D-manno-heptose 7-phosphate
Step 4 of 4: ADP-L-glycero-D-manno-heptose-6-epimerase, gene hldD (Pnap_2801), UniProt A1VR25, EC 5.1.3.20
  ADP-D-glycero-beta-D-manno-heptose = ADP-L-glycero-beta-D-manno-heptose [RHEA:17577]
  Cofactors: NADP(+)
  Evidence for the pathway: by sequence model
